1,2-dihexadecanoyl-sn-glycero-3-phospho-(1D-myo-inositol) (cpd40329) in ModelSEED biochemistry

formula C41H78O13P, charge -1; SMILES CCCCCCCCCCCCCCCC(=O)OC[C@H](COP(=O)([O-])O[C@@H]1[C@H](O)[C@H](O)[C@@H](O)[C@H](O)[C@H]1O)OC(=O)CCCCCCCCCCCCCCC; InChIKey IBUKXRINTKQBRQ-KCKFLZCVSA-M

Synonyms: (2R)-2,3-bis(hexadecanoyloxy)propyl (1S,2R,3R,4S,5S,6R)-2,3,4,5,6-pentahydroxycyclohexyl phosphate; 1,2-dipalmitoyl-sn-glycero-3-phospho-D-myo-inositol(1-); PI(16:0/16:0)

ChEBI 72835

Formed in:
- Palmitoyl-CoA + 1-16:0-2-lysophosphatidylinositol <=> CoA + 1,2-dihexadecanoyl-sn-glycero-3-phospho-(1D-myo-inositol) (rxn50434)
- L-Inositol + CDP-1,2-dipalmitoylglycerol <=> CMP + H+ + 1,2-dihexadecanoyl-sn-glycero-3-phospho-(1D-myo-inositol) (rxn51168)
- H2O + 1,2-dihexadecanoyl-sn-glycero-3-phospho-(1D-myo-inositol-3-phosphate) => Phosphate + 1,2-dihexadecanoyl-sn-glycero-3-phospho-(1D-myo-inositol) (rxn52128)
Consumed in:
- H2O + 1,2-dihexadecanoyl-sn-glycero-3-phospho-(1D-myo-inositol) <=> H+ + Palmitate + hexadecanoyl-glycero-3-phospho-(1D-myo-inositol) (rxn51832)
- H2O + 1,2-dihexadecanoyl-sn-glycero-3-phospho-(1D-myo-inositol) => H+ + Palmitate + 2-hexadecanoyl-sn-glycero-3-phospho-(1D-myo-inositol) (rxn56148)